Ganglioside Gal(Fuc)-GD1b(d18:1(4E))
====================================

SwissLipids class SLM:000758446.
Synonyms: alpha-D-galactosyl-(1->3)-[alpha-L-fucosyl-(1->2)]-beta-D-galactosyl-(1->3)-N-acetyl-beta-D-galactosaminyl-(1->4)-[N-acetyl-alpha-neuraminosyl-(2->8)-N-acetyl-alpha-neuraminosyl-(2->3)]-beta-D-galactosyl-(1->4)-beta-D-glucosyl-(1<->1')-ceramide(d18:1(4E))(2-)
Parent class: alpha-D-galactosyl-(1->3)-[alpha-L-fucosyl-(1->2)]-beta-D-galactosyl-(1->3)-N-acetyl-beta-D-galactosaminyl-(1->4)-[N-acetyl-alpha-neuraminosyl-(2->8)-N-acetyl-alpha-neuraminosyl-(2->3)]-beta-D-galactosyl-(1->4)-beta-D-glucosyl-(11')-ceramide(2-)
Formula: C79H131N4O48R
SMILES: [C@@]1(O[C@]([C@@H]([C@H](C1)O)NC(C)=O)([C@@H]([C@@H](CO)O)O)[H])(C([O-])=O)O[C@@H]([C@H]([C@@]2(O[C@](C[C@H](O)[C@H]2NC(=O)C)(C([O-])=O)O[C@H]3[C@H]([C@H](O[C@H]([C@@H]3O)O[C@@H]4[C@H](O[C@H]([C@@H]([C@H]4O)O)OC[C@@H]([C@@H](/C=C/CCCCCCCCCCCCC)O)NC(=O)*)CO)CO)O[C@H]5[C@@H]([C@H]([C@H]([C@H](O5)CO)O)O[C@@H]6O[C@@H]([C@@H]([C@@H]([C@H]6O[C@@H]7O[C@H]([C@H]([C@H]([C@@H]7O)O)O)C)O[C@H]8O[C@@H]([C@@H]([C@@H]([C@H]8O)O)O)CO)O)CO)NC(C)=O)[H])O)CO
ChEBI: CHEBI:142187
Lipid structures in the class: 85